nickel sulfate
Mus musculus, Comparative Toxicogenomics Database, MeSH C029938

Nickel sulfate results in increased expression of mRNA:
- Acta1, Adam8, Angptl4, Areg, Ccl11, Ccl17, Ccl22, Ccl7, Cxcl1, Gbp2b, Ifi205, Ifng, Igk-V28, Il1r2, Il1rn, Il6, Jmjd6, Junb, Maff, Mmp12, Mmp3, Myc, Myh1, Myl1, Myl2, Mylpf, Osmr, Pglyrp1, Reg3g, Saa2, Saa3, Selp, Tfrc, Tnfsf9, Tnnt3, Vcan, Zbtb16 (PMID 16166746)
- Ccl2, Cdkn1a, Eln, Eno1, Esd, F3, Foxc2, Fst, Gclc, Il4ra, Lcn2, Lig1, Lilrb4a, Lilrb4b, Litaf, Mmp14, Mt2, Pgk1, Plat, Ptger2, Retnla, S100a9, Serpina3c, Serpine1, Sfn, Slc2a1, Spp1, Sprr1a, Tgfb1, Thbs1, Timp1, Tnc, Tnfrsf12a (PMID 16100012)
- Fos, Jun, Jund (PMID 19131640)
- Il1b, Mif (PMID 11751209)

Nickel sulfate results in decreased expression of mRNA:
- Actc1, Atp1b1, Cbr2, Cul4b, Cyp2b10, Cyp2b9, Cyp2f2, Ear2, Fasn, Flt3l, Fzd2, Hbb-b2, Igfbp6, Irx5, Klb, Lrat, Mapt, Napsa, Nucb1, Pcolce2, Pltp, Ppid, Scd2, Slc34a2, Smpdl3a, Tec (PMID 16100012)
- Adam19, Anpep, Bcar1, Cd79a, Cdh16, Col15a1, Col1a1, Col3a1, Col4a5, Col5a1, Col6a3, Gzmf, Hc, Mef2c, Mest, Mmp15, Nid1, Phka1, Plagl1, Tyro3, Vtn, Zdhhc3 (PMID 16166746)
- Sftpa1, Sftpb, Sftpc (PMID 11893692)
- Cidea, Ppargc1a (PMID 23126276)
- Cxcl10 (PMID 23445166)

Nickel sulfate affects the expression of mRNA:
- Cyp2f2, Eno3, Gapdh, Hba-a1, Hc, Krt7, Lgals3, Mt1, Mtf2, Ndrg1, S100a8, Scgb1a1, Sftpb, Sftpc, Txnrd1 (PMID 12718980)

Nickel sulfate results in increased expression of protein:
- Il1b, Nos2, Tnf (PMID 25957741)
- Il6, Ptgs2, Tlr4 (PMID 26607348)
- Il2, Il4ra (PMID 22381623)
- Bax (PMID 23317420)

Nickel sulfate results in decreased expression of protein:
- Ccr6, Cxcr4 (PMID 15924226)
- Bcl2 (PMID 23317420)
- Hmox1 (PMID 25957741)
- Sftpb (PMID 11954676)

Nickel sulfate results in increased phosphorylation of protein:
- Akt1 (PMID 23445166)
- Creb1 (PMID 26607348)
- Mapk8 (PMID 18467339)
- Stat1 (PMID 25957741)

Nickel sulfate results in increased activity of protein:
- Jun, Mtf1 (PMID 19131640)
- Gpt (PMID 26607348)

Nickel sulfate results in increased cleavage of protein:
- Casp3 (PMID 23317420)

Nickel sulfate results in decreased activity of protein:
- Cat (PMID 23317420)

Nickel sulfate results in increased secretion of protein:
- Il2 (PMID 12925207)

Nickel sulfate results in increased methylation of promoter:
- Nfe2l2 (PMID 25957741)

Nickel sulfate affects the localization of protein:
- Rela (PMID 26607348)

Interactions in context:
- sesamin inhibits the reaction [nickel sulfate results in increased expression of BAX protein] (PMID 23317420)
- sesamin inhibits the reaction [nickel sulfate results in decreased expression of BCL2 protein] (PMID 23317420)
- sesamin inhibits the reaction [nickel sulfate results in increased cleavage of CASP3 protein] (PMID 23317420)
- sesamin inhibits the reaction [nickel sulfate results in decreased activity of CAT protein] (PMID 23317420)
- [nickel sulfate co-treated with Particulate Matter] results in decreased expression of CIDEA mRNA (PMID 23126276)
- puerarin inhibits the reaction [nickel sulfate results in increased phosphorylation of CREB1 protein] (PMID 26607348)
- [TGFA protein binds to and affects the activity of EGFR protein] which results in decreased susceptibility to nickel sulfate (PMID 19131640)
- [nickel sulfate co-treated with Particulate Matter] results in decreased expression of ELOVL3 mRNA (PMID 23126276)
- puerarin inhibits the reaction [nickel sulfate results in increased activity of GPT protein] (PMID 26607348)
- Quercetin inhibits the reaction [nickel sulfate results in decreased expression of HMOX1 protein] (PMID 25957741)
- Quercetin inhibits the reaction [nickel sulfate results in increased expression of IL1B protein] (PMID 25957741)
- puerarin inhibits the reaction [nickel sulfate results in increased expression of IL6 protein] (PMID 26607348)
- MAP3K1 protein affects the reaction [nickel sulfate results in increased phosphorylation of MAPK8 protein] (PMID 18467339)
- MAP3K1 protein affects the susceptibility to nickel sulfate (PMID 18467339)
- [MAP3K1 protein co-treated with MAP3K2 protein] affects the susceptibility to nickel sulfate (PMID 18467339)
- MST1R protein affects the reaction [nickel sulfate results in increased abundance of Nitrites] (PMID 11751209)
- MST1R protein affects the susceptibility to nickel sulfate (PMID 11751209, 16166746)
- Quercetin inhibits the reaction [nickel sulfate results in increased methylation of NFE2L2 promoter] (PMID 25957741)
- nickel sulfate promotes the reaction [Lipopolysaccharides results in increased expression of NOS2 mRNA] (PMID 23415871)
- nickel sulfate promotes the reaction [Lipopolysaccharides results in increased expression of NOS2 protein] (PMID 23415871)
- Quercetin inhibits the reaction [nickel sulfate results in increased expression of NOS2 protein] (PMID 25957741)
- [nickel sulfate co-treated with Particulate Matter] results in decreased expression of PPARGC1A mRNA (PMID 23126276)
- puerarin inhibits the reaction [nickel sulfate results in increased expression of PTGS2 protein] (PMID 26607348)
- puerarin inhibits the reaction [nickel sulfate affects the localization of RELA protein] (PMID 26607348)
- SFTPB protein affects the susceptibility to nickel sulfate (PMID 19131640)
- TGFA protein inhibits the reaction [nickel sulfate results in decreased expression of SFTPB protein] (PMID 11954676)
- [nickel sulfate co-treated with Lipopolysaccharides] results in increased expression of SLC7A1 mRNA (PMID 23415871)
- [nickel sulfate co-treated with Lipopolysaccharides] results in increased expression of SLC7A3 mRNA (PMID 23415871)
- Quercetin inhibits the reaction [nickel sulfate results in increased phosphorylation of STAT1 protein] (PMID 25957741)
- TGFA protein affects the susceptibility to nickel sulfate (PMID 19131640)
- puerarin inhibits the reaction [nickel sulfate results in increased expression of TLR4 protein] (PMID 26607348)
- puerarin inhibits the reaction [nickel sulfate results in increased expression of TNF protein] (PMID 26607348)
- Quercetin inhibits the reaction [nickel sulfate results in increased expression of TNF protein] (PMID 25957741)
- [nickel sulfate co-treated with Particulate Matter] results in decreased expression of UCP1 mRNA (PMID 23126276)
- [nickel sulfate co-treated with Particulate Matter] results in decreased expression of UCP1 protein (PMID 23126276)

Effects on cell and tissue processes:
- nickel sulfate promotes the reaction [Lipopolysaccharides results in increased arginine catabolic process], in Macrophages, Cell Line (PMID 23415871)
- nickel sulfate results in increased DNA methylation, in Liver (PMID 25957741)
- Quercetin inhibits the reaction [nickel sulfate results in increased DNA methylation], in Liver (PMID 25957741)
- nickel sulfate results in increased DNA modification, in Liver (PMID 23317420)
- sesamin inhibits the reaction [nickel sulfate results in increased DNA modification], in Liver (PMID 23317420)
- nickel sulfate promotes the reaction [Particulate Matter results in increased leukocyte adhesive activation], in Muscle, Skeletal, Microvessels (PMID 23126276)
- nickel sulfate results in increased leukocyte adhesive activation, in Muscle, Skeletal, Microvessels (PMID 23126276)
- Particulate Matter promotes the reaction [nickel sulfate results in increased leukocyte adhesive activation], in Muscle, Skeletal, Microvessels (PMID 23126276)
- nickel sulfate results in increased lipid catabolic process, in Liver (PMID 26607348)
- puerarin inhibits the reaction [nickel sulfate results in increased lipid catabolic process], in Liver (PMID 26607348)
- nickel sulfate results in increased lipid oxidation, in Liver (PMID 23317420)
- sesamin inhibits the reaction [nickel sulfate results in increased lipid oxidation], in Liver (PMID 23317420)
- nickel sulfate results in increased positive regulation of apoptotic process, in Liver (PMID 23317420)
- sesamin inhibits the reaction [nickel sulfate results in increased positive regulation of apoptotic process], in Liver (PMID 23317420)
- [nickel sulfate co-treated with Particulate Matter] results in increased positive regulation of cAMP-dependent protein kinase activity, in Liver (PMID 23126276)
- nickel sulfate results in decreased positive regulation of glutathione peroxidase activity, in Liver (PMID 23317420)
- sesamin inhibits the reaction [nickel sulfate results in decreased positive regulation of glutathione peroxidase activity], in Liver (PMID 23317420)
- nickel sulfate inhibits the reaction [Lipopolysaccharides results in increased positive regulation of L-arginine import across plasma membrane], in Macrophages, Cell Line (PMID 23415871)
- nickel sulfate results in decreased positive regulation of L-arginine import across plasma membrane, in Macrophages, Cell Line (PMID 23415871)
- nickel sulfate results in increased positive regulation of leukocyte tethering or rolling, in Muscle, Skeletal, Microvessels (PMID 23126276)
- Particulate Matter promotes the reaction [nickel sulfate results in increased positive regulation of leukocyte tethering or rolling], in Muscle, Skeletal, Microvessels (PMID 23126276)
- nickel sulfate results in increased positive regulation of lymphocyte proliferation, in Lymph Nodes, Lymphocytes (PMID 20677212)
- nickel sulfate results in increased positive regulation of NIK/NF-kappaB signaling, in Liver (PMID 25957741)
- [nickel sulfate results in increased positive regulation of NIK/NF-kappaB signaling] which affects the localization of RELA protein, in Liver (PMID 25957741)
- Quercetin inhibits the reaction [nickel sulfate results in increased positive regulation of NIK/NF-kappaB signaling], in Liver (PMID 25957741)
- Quercetin inhibits the reaction [[nickel sulfate results in increased positive regulation of NIK/NF-kappaB signaling] which affects the localization of RELA protein], in Liver (PMID 25957741)
- nickel sulfate promotes the reaction [Lipopolysaccharides results in increased positive regulation of nitric oxide biosynthetic process], in Macrophages, Cell Line (PMID 23415871)
- nickel sulfate results in increased positive regulation of p38MAPK cascade, in Liver (PMID 25957741)
- Quercetin inhibits the reaction [nickel sulfate results in increased positive regulation of p38MAPK cascade], in Liver (PMID 25957741)
- nickel sulfate results in decreased positive regulation of phosphatidylinositol 3-kinase signaling, in Liver (PMID 23317420)
- sesamin inhibits the reaction [nickel sulfate results in decreased positive regulation of phosphatidylinositol 3-kinase signaling], in Liver (PMID 23317420)
- nickel sulfate results in decreased positive regulation of protein import into nucleus, in Liver (PMID 25957741)
- [nickel sulfate results in decreased positive regulation of protein import into nucleus] which affects the localization of NFE2L2 protein, in Liver (PMID 25957741)
- Quercetin inhibits the reaction [nickel sulfate results in decreased positive regulation of protein import into nucleus], in Liver (PMID 25957741)
- Quercetin inhibits the reaction [[nickel sulfate results in decreased positive regulation of protein import into nucleus] which affects the localization of NFE2L2 protein], in Liver (PMID 25957741)
- nickel sulfate results in decreased positive regulation of protein kinase B signaling, in Liver (PMID 23317420)
- sesamin inhibits the reaction [nickel sulfate results in decreased positive regulation of protein kinase B signaling], in Liver (PMID 23317420)
- nickel sulfate results in increased positive regulation of reactive oxygen species biosynthetic process, in Liver (PMID 23317420)
- sesamin inhibits the reaction [nickel sulfate results in increased positive regulation of reactive oxygen species biosynthetic process], in Liver (PMID 23317420)
- [nickel sulfate co-treated with Particulate Matter] results in increased positive regulation of superoxide anion generation, in Adipose Tissue, Brown (PMID 23126276)
- nickel sulfate results in increased positive regulation of superoxide anion generation, in Adipose Tissue, Brown (PMID 23126276)
- nickel sulfate results in decreased positive regulation of superoxide dismutase activity, in Liver (PMID 23317420)
- sesamin inhibits the reaction [nickel sulfate results in decreased positive regulation of superoxide dismutase activity], in Liver (PMID 23317420)
